Possible Homo sapiens genes, matched automatically to the figure's text: MYD88, IRF6, TLR4, PLD3, PLD5, PLD1, PLD2, PLD4, PLD6, NFKB1, NFKB2, REL, RELA, RELB

Caption: Proposed molecular mechanisms underlying RSV-mediated anti-inflammatory effects in the TLR4 signaling pathway.
Paper: Resveratrol attenuates TLR-4 mediated inflammation and elicits therapeutic potential in models of sepsis. Binbin Wang, et al. Sci Rep. 2020;10:18837. PMC7608666, F7
Pathway figure: Proposed molecular mechanisms underlying RSV-mediated anti-inflammatory effects in the TLR4 signaling pathway
